Regulon: FruR regulon
Organism: Bifidobacterium longum subsp. infantis ATCC 15697
Source: RegPrecise 3
Regulator type: Transcription factor
Size: 4 genes in 1 operons
Method: comparative genomics reconstruction; positions are relative to the first gene's start codon
Biological process: Fructose utilization
Regulator family: ROK
Regulator locus tag: Blon_0878
Regulog: FruR - Bifidobacteriaceae

Regulated operons:
- fruR-fruK-PF06824-PF07221. Site: ATTAATTAACAGCGTTAATATCT at -92 (score 7.4). Genes: fruR (Blon_0878): Transcriptional regulator of fructose utilization, ROK family; fruK (Blon_0877): Fructokinase (EC 2.7.1.4); PF06824 (Blon_0876): Six-hairpin glycosidases superfamily protein; PF07221 (Blon_0875): N-acylglucosamine 2-epimerase family protein.
